Relations of Homo sapiens MIR644A in Comparative Toxicogenomics Database, through Pathway Commons

MIR644A is affected by Lactic Acid [PMID 30851411]; all-trans-retinoic acid [PMID 23284745]; methylisothiazolinone [PMID 31629900].